MNXR132516: DNA-(apurinic or apyrimidinic site) lyase

Reaction: 5-hydroxycytosine (MNXM1101265) + DNA (MNXM634) = DNA containing 5-hydroxycytosine (MNXM167654)
Not balanced or not checked.
Compounds:
- 5-hydroxycytosine (MNXM1101265; metacycM:CPD-18016), C4H5N3O2, charge 0, SMILES NC1=NC(=O)NC=C1O
- DNA (MNXM634; keggC:C00039), C15H25O13P2*3, charge 0, SMILES [*][C@H]1C[C@H](OP(=O)(O)OC[C@H]2O[C@@H]([*])C[C@@H]2OP(=O)(O)OC[C@H]2O[C@@H]([*])C[C@@H]2O)[C@@H](CO)O1
- DNA containing 5-hydroxycytosine (MNXM167654; sabiorkM:29687)
EC numbers: 3.2.2; 4.2.99.18 (DNA-(apurinic or apyrimidinic site) lyase)

The same reaction in each source database:
- SABIO-RK 13984: DNA containing 5-hydroxycytosine = DNA + 5-Hydroxycytosine
